# (4S)-Limonene-1,2-epoxide
KEGG compound C19081

Properties:
  Formula: C10H16O
  Exact mass: 152.1201
  Mol weight: 152.23

Reactions:
  (S)-Limonene + NADH + H+ + Oxygen <=> (4S)-Limonene-1,2-epoxide + NAD+ + H2O (R09385, EC 1.14.13.107)
  (4S)-Limonene-1,2-epoxide + H2O <=> (1R,2R,4S)-Limonene-1,2-diol (R09387, EC 3.3.2.8)
  (S)-Limonene + NADPH + Oxygen + H+ <=> (4S)-Limonene-1,2-epoxide + NADP+ + H2O (R09389, EC 1.14.13.107)

Pathways:
  Limonene and pinene degradation (map00903)
  Microbial metabolism in diverse environments (map01120)

Classification:
  Lipids > PR  Prenol lipids > PR01 Isoprenoids > PR0102 C10 isoprenoids (monoterpenes) > PR010209 Menthane monoterpenoids

Cross-references:
  PubChem: 124489753
  PDB-CCD: GHI[PDBj]
